Mechanisms by which carbon-based nanoparticles induce cytotoxicity of macrophages
Cellular Toxicity and Immunological Effects of Carbon-based Nanomaterials. Xia Yuan, et al. Part Fibre Toxicol. 2019;16:18. PMC6460856, F2

The mechanisms by which carbon-based nanoparticles induce cytotoxicity of macrophages. Exposure of macrophages to carbon nanomaterials triggers a cascade of cellular and molecular events, such as ROS generation and lysosome damage, which serve as the mechanisms underlying carbon nanomaterial-induced cell death, including necrosis, apoptosis and pyroptosis. Carbon nanomaterials cause the mitochondrial dependent apoptotic cascades through ROS-activated MAPKs pathway. ROS could activate several transcription factors, such as NF-κB that regulates the inflammatory response. Carbon nanomaterials induce lysosomal membrane permeabilization (LMP), resulting in the translocation of cathepsins to the cytoplasm. ROS and LMP were reciprocal causation generating an amplification loop. LMP could potentially cause autophagy dysfunction. And inflammasome-dependent pyroptosis was initiated characterized by cleavage of caspase 1 and downstream IL-1β release

Candidate Homo sapiens genes, from OCR of the figure and alias matching: IL16, BID, NLRP3
